Pathway figure: CircRNAs regulate Wnt/Beta-catenin signaling in cardiovascular diseases (By Biorender)
Paper: Circular RNA-mediated regulation of key signaling pathways in cardiovascular diseases: a review. Qianhui You, et al. J Adv Res. 2026 Jun;84(NA). PMC13227258, F4
Candidate Homo sapiens genes, from OCR of the figure and alias matching: APC, SULF1, CTNNB1

Caption: CircRNAs regulate Wnt/β-catenin signaling in cardiovascular diseases (By Biorender). CircRNA employs multiple strategies to regulate the Wnt/β-catenin pathway, driving cardiovascular pathologies. Wnt binding to Frizzled (Fzd) activates Dishevelled (Dvl), recruiting LRP and Axin to phosphorylate β-catenin. Released β-catenin enters the nucleus, displacing Groucho from TCF to activate transcription of genes involved in migration, inflammation, and calcification in atherosclerosis, hypertension, and myocardial ischemia–reperfusion injury
